Pathway figure: Oct-4 Targets in the Wnt Signalling Pathway
Paper: In silico regulatory analysis for exploring human disease progression. Dustin T Holloway, et al. Biol Direct. 2008;3:24-24. PMC2464594, F4
Possible Homo sapiens genes, matched automatically to the figure's text: NLK, PPARG, PROC, APC, GSK3B, LRP5, LRP6, CER1, SIAH1, SKP1, CUL1, RBX1
Possible Mus musculus genes, matched automatically to the figure's text: Nlk, Myc, Proc, Apc, Lrp5, Lrp6, Skp1, Cul1, Rbx1

Caption: Oct-4 Targets in the Wnt Signalling Pathway. Known targets of Oct-4 are filled in green and new predictions are filled in red. Known targets and predicted targets are statistically enriched for genes falling in this pathway.
